# OPI3, bifunctional phosphatidyl-N-methylethanolamine N-methyltransferase/phosphatidyl-N-dimethylethanolamine N-methyltransferase (Saccharomyces cerevisiae S288c)

Lipid-related gene in the LIPID MAPS Proteome Database (LMP007094). Gene ID 853536. UniProt P05375.

Synonyms: PEM2
EC Number: 2.1.1.17
Biophysicochemical Properties: Kinetic parameters: KM=54 uM for S-adenosyl-L-methionine (in presence of phosphatidyl-N-methylethanolamine (PMME) as substrate) {ECO:0000269 PubMed:2198947, ECO:0000269 PubMed:2684666}; KM=59 uM for S-adenosyl-L-methionine (in presence of phosphatidyl-N-dimethylethanolamine (PDME) as substrate) {ECO:0000269 PubMed:2198947, ECO:0000269 PubMed:2684666}; KM=380 uM for phosphatidyl-N-methylethanolamine (PMME) {ECO:0000269 PubMed:2198947, ECO:0000269 PubMed:2684666}; KM=180 uM for phosphatidyl-N-dimethylethanolamine (PDME) {ECO:0000269 PubMed:2198947, ECO:0000269 PubMed:2684666}; pH dependence: Optimum pH is 8.1. {ECO:0000269 PubMed:2198947, ECO:0000269 PubMed:2684666};
Catalytic Activity: S-adenosyl-L-methionine + phosphatidylethanolamine = S-adenosyl-L-homocysteine + phosphatidyl-N-methylethanolamine. {ECO:0000255 PROSITE- ProRule:PRU00931}.
Catalytic Activity: S-adenosyl-L-methionine + phosphatidyl-N- dimethylethanolamine = S-adenosyl-L-homocysteine + phosphatidylcholine. {ECO:0000255 PROSITE-ProRule:PRU00931}.
Catalytic Activity: S-adenosyl-L-methionine + phosphatidyl-N- methylethanolamine = S-adenosyl-L-homocysteine + phosphatidyl-N- dimethylethanolamine. {ECO:0000255 PROSITE-ProRule:PRU00931}.
Function: Catalyzes three sequential methylation reactions of phosphatidylethanolamine (PE) by AdoMet, thereby producing phosphatidylcholine (PC). {ECO:0000255 PROSITE-ProRule:PRU00931, ECO:0000269 PubMed:2198947, ECO:0000269 PubMed:22001639, ECO:0000269 PubMed:2445736, ECO:0000269 PubMed:2670666, ECO:0000269 PubMed:2684666, ECO:0000269 PubMed:2850468, ECO:0000269 PubMed:6337128, ECO:0000269 PubMed:7047296}.
Induction: Expression is repressed by inositol and choline. The 5' flanking region contains two copies of the CATRTGAA motif and a 5'-AAACCCACACATG-3' GRFI site, which are involved in the regulation of expression. OPI1 and SIN3 play the role of repressors for OPI3 expression whereas UME6 is an activator of OPI3 expression. {ECO:0000269 PubMed:1650774, ECO:0000269 PubMed:1954254, ECO:0000269 PubMed:6759124, ECO:0000269 PubMed:8614637}.
Pathway: Phospholipid metabolism; phosphatidylcholine biosynthesis. {ECO:0000255 PROSITE-ProRule:PRU00931}.
Similarity: Belongs to the class VI-like SAM-binding methyltransferase superfamily. PEMT/PEM2 methyltransferase family. {ECO:0000255 PROSITE-ProRule:PRU00931}.
Subcellular Location: Endoplasmic reticulum membrane {ECO:0000305}; Multi-pass membrane protein {ECO:0000305}.
KEGG pathways: Glycerophospholipid metabolism
Reactome pathways: Synthesis of PC
GO function: phosphatidylethanolamine N-methyltransferase activity (IEA); phosphatidyl-N-dimethylethanolamine N-methyltransferase activity (IDA); phosphatidyl-N-methylethanolamine N-methyltransferase activity (IDA)
GO process: phosphatidylcholine biosynthetic process (IDA)
GO component: endoplasmic reticulum (IEA); integral component of membrane (ISM)
Domains: Phosphatidyl-N-methylethanolamine/N-methyltransferase; Phospholipid methyltransferase